Schematic description of genetic abnormalities (mutations or upregulation) associated with secondary off-target resistance to FLT3 inhibitors
Mechanisms Underlying Resistance to FLT3 Inhibitors in Acute Myeloid Leukemia. Motoki Eguchi, et al. Biomedicines. 2020 Aug;8(8):245. PMC7459983, F3

Schematic description of genetic abnormalities (mutations or upregulation) associated with secondary off-target resistance to FLT3 inhibitors. Mutations involved in the RAS/MAPK pathway were reported. NRAS mutation is the most common among them. Axl-1, coded by the AXL gene, is a receptor tyrosine kinase that leads to the activation of RAS/MARK and PI3K/Akt/mTOR pathway. The upregulation of the AXL gene was observed in midostaurin-resistant AML cell lines. Pim-1 is part of the downstream signaling of STAT5, contributing cell survival and proliferation as well as cell migration. A lestaurtinib-resistant AML cell line showed the overexpression of Pim-1. Other gene mutations commonly seen in AML regardless of FLT3 status were also detected. Although a direct relationship with FLT3 signaling was not suggested, these mutations have an essential role in maintaining leukemic clones by modulating epigenetic/transcriptional regulations (e.g., ASXL1, TET2, DNMT3A and STAG2), altering the metabolism of the citrate acid cycle (e.g., IDH1 and IDH2) and preventing apoptosis (e.g., TP53).

Possible Homo sapiens genes, matched automatically to the figure's text: FLT3, AXL, NRAS, KRAS, BRAF, CBL, PTPN11, PIM1, MTOR, ASXL1, TET2, DNMT3A, STAG2, IDH1, IDH2
Possible Mus musculus genes, matched automatically to the figure's text: Flt3, Axl, Nras, Kras, Braf, ras, Cbl, Ptpn11, Pim1, Mtor, Asxl1, Tet2, Dnmt3a, Stag2, Idh1, Idh2
